ATG2A (ATG2 autophagy related 2 homolog A (S. cerevisiae))
Signalling relations curated in SPIKE. Organism: Homo sapiens.

- Interacts with: DNAJC7 (IP) [PMID 20562859]; EPHB2 (IP) [PMID 20562859]; ATG2B (IP) [PMID 20562859]; SMC1A (IP) [PMID 20562859]; MAGED2 (IP) [PMID 20562859]; DNAJB1 (IP) [PMID 20562859]; GABARAPL1 [PMID 20562859]; WDR45 (IP) [PMID 20562859]; HGH1 (IP) [PMID 20562859]; WIPI1 (IP) [PMID 20562859]